# hsa-miR-1180-5p

Organism: Homo sapiens
Source: miRTarBase
Content: experimentally tested microRNA to target interactions; genes are those of the organism named

Repressed targets with strong evidence (1):
- TCEAL1 (transcription elongation factor A like 1): qRT-PCR, Quantitative proteomic approach, Western blot; PMID 25918708

Weak evidence from HITS-CLIP, PMID 19536157 (5):
DHCR24, FLYWCH2, KCNMB1, NFATC4, STK40

Weak evidence from HITS-CLIP, PMID 23313552 (3):
- ADAM9 (ADAM metallopeptidase domain 9)
- ARID1A (AT-rich interaction domain 1A)
- MRPL10 (mitochondrial ribosomal protein L10)

Weak evidence from HITS-CLIP, PMID 23824327 (6):
NUDT3, ARL4C, TP73, STAT5A, MED28, WEE2

Weak evidence from PAR-CLIP, HITS-CLIP, PMID 21572407 (1):
SPRY1

Weak evidence from PAR-CLIP, PMID 20371350 (3):
HSPA5 IMPG1 TFCP2L1

Weak evidence from PAR-CLIP, PMID 21572407 (1):
- GFPT1 (glutamine--fructose-6-phosphate transaminase 1)

Weak evidence from PAR-CLIP, PMID 22012620 (4):
- PDE4C (phosphodiesterase 4C)
- ZNF93 (zinc finger protein 93)
- ACTN4 (actinin alpha 4)
- PHOX2A (paired like homeobox 2A)

Weak evidence from PAR-CLIP, PMID 22100165 (2):
- XRRA1 (X-ray radiation resistance associated 1)
- PAX8 (paired box 8)

Weak evidence from PAR-CLIP, PMID 22291592 (4):
- PLAAT3 (phospholipase A and acyltransferase 3)
- RGS11 (regulator of G protein signaling 11)
- SLC71A1 (solute carrier family 71 member 1)
- TECPR1 (tectonin beta-propeller repeat containing 1)

Weak evidence from PAR-CLIP, PMID 23446348 (2):
RNF11, VAV3

Weak evidence from PAR-CLIP, PMID 23592263 (7):
- TXNIP (thioredoxin interacting protein)
- GPHA2 (glycoprotein hormone subunit alpha 2)
- MTMR4 (myotubularin related protein 4)
- ZFYVE26 (zinc finger FYVE-type containing 26)
- COX10 (cytochrome c oxidase assembly factor heme A:farnesyltransferase COX10)
- AP3M2 (adaptor related protein complex 3 subunit mu 2)
- TTLL12 (tubulin tyrosine ligase like 12)

Weak evidence from PAR-CLIP, PMID 24398324 (1):
REXO1

Weak evidence from PAR-CLIP, PMID 26701625 (7):
PPIC CBX5 YKT6 IER3 NPLOC4 STK4 HMX1

Weak evidence from PAR-CLIP, PMID 27292025 (6):
PRXL2B, STC2, ARGFX, STX1B, TOR1B, SZT2
